Pathway figure: Signal transduction pathways that mediate migration induced by OA in breast cancer cells
Paper: Oleic acid induces migration through a FFAR1/4, EGFR and AKT-dependent pathway in breast cancer cells. Cleofas Marcial-Medina, et al. Endocr Connect. 2019 Mar;8(3):252-265. PMC6410766, F8
Candidate Homo sapiens genes, from OCR of the figure and alias matching: HBEGF, EGF, EGFR, SRC, AKT2
Candidate Mus musculus genes, from OCR of the figure and alias matching: Hbegf, Egf, Egfr, Src, Akt2

Caption: Model of signal transduction pathways that mediate migration induced by OA in breast cancer cells.
